PPP6C: innate immunity interactions
Curated in InnateDB. Organism: Homo sapiens.

- ELAVL1 interacts with PPP6C (physical association; PPP6C rna). anti bait coimmunoprecipitation, epithelial cell, cervical cancer cell line, PMID 19322201
- IGBP1 interacts with PPP6C (physical association). two hybrid, PMID 9647778; anti tag coimmunoprecipitation, T cell, T-lymphocyte cell line, PMID 9647778; pull down, PMID 9647778; affinity chromatography technology, PMID 16085932; affinity chromatography technology, PMID 9647778; affinity chromatography technology, PMID 24255178
- PPP6C physically interacts with Igbp1 (physical interaction). anti tag coimmunoprecipitation, kidney cell line, PMID 16769727
- PPP6R1 physically interacts with PPP6C (physical interaction). anti tag coimmunoprecipitation, kidney cell line, PMID 16769727
- PPP6R2 physically interacts with PPP6C (physical interaction). anti tag coimmunoprecipitation, kidney cell line, PMID 16769727
- PPP6R3 physically interacts with PPP6C (physical interaction). anti tag coimmunoprecipitation, kidney cell line, PMID 16769727
- RNF2 interacts with PPP6C (physical association). coimmunoprecipitation, epithelial cell, prostate gland, PMID 24457600; affinity chromatography technology, PMID 24457600